3'-deoxycarbamoylkanamycin C (cpd24205) in ModelSEED biochemistry

formula C19H41N5O11, charge 4, mass 511.0; SMILES NC(=O)OC[C@H]1O[C@H](O[C@@H]2[C@@H](O)[C@H](O[C@H]3O[C@H](CO)[C@@H](O)C[C@H]3[NH3+])[C@@H]([NH3+])C[C@H]2[NH3+])[C@H](O)[C@@H]([NH3+])[C@@H]1O; InChIKey SKEYIZNDTHRXMS-PBSUHMDJSA-R

MetaCyc CPD-14160

Formed in:
- H2O [inside] + ATP [inside] + 3'-deoxycarbamoylkanamycin C [inside] => ADP [inside] + Phosphate [inside] + H+ [inside] + 3'-deoxycarbamoylkanamycin C [outside] (rxn18803, EC 3.6.3.44)